Organism: Bos taurus (Bovine)

Sub-pathway: UMP from uridine
Step 1 of 1: Uridine-cytidine kinase 1, gene UCK1, UniProt Q0P5A4, EC 2.7.1.48
  uridine + ATP = UMP + ADP + H(+) [RHEA:16825]
  cytidine + ATP = CMP + ADP + H(+) [RHEA:24674]
  Function: Phosphorylates uridine and cytidine to uridine monophosphate and cytidine monophosphate. Does not phosphorylate deoxyribonucleosides or purine ribonucleosides. Can use ATP or GTP as a phosphate donor.
  Evidence for the pathway: by similarity

Pathway: UMP biosynthesis via salvage pathway (pyrimidine metabolism) in Bos taurus (Bovine).
